Txnl4b (MGI:MGI:2443724)
Organism: Mus musculus
Type: Gene Ontology causal activity model

Annotated activities:
- Txnl4b acts causally upstream of or within positive regulation of cell population proliferation [sequence orthology: PMID 15161931]
- Txnl4b has no recorded molecular function [no data found: GO_REF:0000015]
- Txnl4b acts causally upstream of or within mRNA splicing, via spliceosome [sequence orthology: PMID 15161931]
Other statements:
- Txnl4b (located in nucleus) [sequence orthology: PMID 15161931]